MNXR178548: glucosyltransferase

Reaction: 3-glc-glc-rha, 28-glc medicagenic acid (MNXM484202) = CPD2GG-5240 (MNXM507084)
Not balanced or not checked.
EC numbers: 2.4.-.-

The same reaction in each source database:
- ModelSEED rxn28828 (glucosyltransferase; RXN2GG-5264.c): CPD2GG-5240 = 3-glc-glc-rha, 28-glc medicagenic acid
